Reaction class: C1y-C2x:O2x-*:C1y+C1z-C2x+C1z; C1y-C2x:O2x-*:C1y+C2x-C2x+C2x
KEGG reaction class RC03294 (atom-type changes at the reaction centre, the different atoms and the matched atoms)

## Substrate-product pairs
- Mycinamicin II / Mycinamicin V

## Reactions
- Mycinamicin V + NADPH + Oxygen + H+ <=> Mycinamicin II + NADP+ + H2O (R10878)

## Pathways
- Biosynthesis of 12-, 14- and 16-membered macrolides (rn00522)
- Metabolic pathways (rn01100)
- Biosynthesis of secondary metabolites (rn01110)

## Orthologs
- mycinamicin IV hydroxylase/epoxidase [EC:1.14.-.-] (K24390)
